MNXR150609: UDP-glucuronate:D-Man-alpha-(1->3)-D-Glc-beta-(1->4)-D-Glc-alpha-1-diphospho-ditrans,octacis-undecaprenol beta-1,2-glucuronyltransferase

Reaction: UDP + H(+) + beta-D-GlcA-(1->2)-alpha-D-Man-(1->3)-beta-D-Glc-(1->4)-alpha-D-Glc-1-diphospho-ditrans,octacis-undecaprenol = UDP-alpha-D-glucuronate + alpha-D-Man-(1->3)-beta-D-Glc-(1->4)-alpha-D-Glc-PP-Und
Mass and charge balanced.
EC numbers: 2.4.1.264 (D-Man-alpha-(1->3)-D-Glc-beta-(1->4)-D-Glc-alpha-1-diphosphoundecaprenol 2-beta-glucuronosyltransferase)

The same reaction in each source database:
- MetaCyc RXN-11790: UDP-alpha-D-glucuronate + alpha-D-Man-(1->3)-beta-D-Glc-(1->4)-alpha-D-Glc-PP-Und => UDP + beta-D-GlcA-(1->2)-alpha-D-Man-(1->3)-beta-D-Glc-(1->4)-alpha-D-Glc-1-diphospho-ditrans,octacis-undecaprenol + H+
- ModelSEED rxn22137 (UDP-glucuronate:D-Man-alpha-(1->3)-D-Glc-beta-(1->4)-D-Glc-alpha-1-diphospho-ditrans,octacis-undecaprenol beta-1,2-glucuronyltransferase; D-Man-alpha-(1->3)-D-Glc-beta-(1->4)-D-Glc-alpha-1-diphosphoundecaprenol 2-beta-glucuronyltransferase; GumK; RXN-11790.c): UDPglucuronate + D-Man-alpha-(1,3)-D-Glc-beta-(1,4)-Glc-alpha-1-diphosphoundecaprenol = UDP + GlcA-beta-(1,2)-D-Man-alpha-(1,3)-D-Glc-beta-(1,4)-Glc-alpha-1-diphosphoundecaprenol
